Curated chemical-gene interactions, Comparative Toxicogenomics Database
Organism: Mus musculus

Interactions in context:
- the compound inhibits the reaction [lipopolysaccharide, Escherichia coli O111 B4 affects the localization of FOS protein] (PMID 24161485)
- the compound inhibits the reaction [lipopolysaccharide, Escherichia coli O111 B4 results in increased expression of IL1B mRNA] (PMID 24161485)
- the compound inhibits the reaction [lipopolysaccharide, Escherichia coli O111 B4 results in increased expression of IL1B protein] (PMID 24161485)
- the compound inhibits the reaction [lipopolysaccharide, Escherichia coli O111 B4 results in increased expression of IL6 mRNA] (PMID 24161485)
- the compound inhibits the reaction [lipopolysaccharide, Escherichia coli O111 B4 results in increased expression of IL6 protein] (PMID 24161485)
- the compound inhibits the reaction [lipopolysaccharide, Escherichia coli O111 B4 affects the localization of JUN protein] (PMID 24161485)
- the compound inhibits the reaction [lipopolysaccharide, Escherichia coli O111 B4 results in increased phosphorylation of and results in increased degradation of NFKBIA protein] (PMID 24161485)
- the compound inhibits the reaction [lipopolysaccharide, Escherichia coli O111 B4 results in increased expression of NOS2 mRNA] (PMID 24161485)
- the compound inhibits the reaction [lipopolysaccharide, Escherichia coli O111 B4 results in increased expression of NOS2 protein] (PMID 24161485)
- [the compound inhibits the reaction [lipopolysaccharide, Escherichia coli O111 B4 results in increased expression of NOS2 protein]] which results in decreased abundance of Nitric Oxide (PMID 24161485)
- the compound inhibits the reaction [lipopolysaccharide, Escherichia coli O111 B4 results in increased expression of PTGS2 mRNA] (PMID 24161485)
- the compound inhibits the reaction [lipopolysaccharide, Escherichia coli O111 B4 results in increased expression of PTGS2 protein] (PMID 24161485)
- [the compound inhibits the reaction [lipopolysaccharide, Escherichia coli O111 B4 results in increased expression of PTGS2 protein]] which results in decreased abundance of Dinoprostone (PMID 24161485)
- the compound inhibits the reaction [lipopolysaccharide, Escherichia coli O111 B4 affects the localization of RELA protein] (PMID 24161485)
- the compound inhibits the reaction [lipopolysaccharide, Escherichia coli O111 B4 affects the localization of STAT1 protein] (PMID 24161485)
- the compound inhibits the reaction [lipopolysaccharide, Escherichia coli O111 B4 results in increased phosphorylation of STAT1 protein] (PMID 24161485)
- the compound inhibits the reaction [lipopolysaccharide, Escherichia coli O111 B4 affects the localization of STAT3 protein] (PMID 24161485)
- the compound inhibits the reaction [lipopolysaccharide, Escherichia coli O111 B4 results in increased phosphorylation of STAT3 protein] (PMID 24161485)
- the compound inhibits the reaction [lipopolysaccharide, Escherichia coli O111 B4 results in increased expression of TNF mRNA] (PMID 24161485)
- the compound inhibits the reaction [lipopolysaccharide, Escherichia coli O111 B4 results in increased expression of TNF protein] (PMID 24161485)

Compound: 5,6,7-trimethoxyflavone (MeSH C107364)
